Pathway figure: Apoptotic events
Paper: Mytoxin B and Myrothecine A Induce Apoptosis in Human Hepatocarcinoma Cell Line SMMC-7721 via PI3K/Akt Signaling Pathway. Huiliang Song, et al. Molecules. 2019 Jun;24(12):2291. PMC6630475, F8
Automatic matches of the figure's words to Homo sapiens gene names (unchecked): CASP12, BAD, CASP14, TNFRSF1B, CASP1, FAS, TNFRSF1A, CASP4, CASP5, CASP2, CASP3, AKT1, AKT2, CASP10, TNFRSF10C, TNFRSF10B, TNFRSF10A, TNFRSF10D, CASP9, AKT3, CASP7, CASP8, CASP6

Caption: Schematic representation of apoptotic events.
